Regulon: AmtR regulon
Species: Corynebacterium efficiens YS-314
Database: RegPrecise 3
Biological process: Nitrogen metabolism
Effector: GlnK-AMP, signal transduction protein
Regulator family: TetR
Regulator locus tag: CE0939
Regulog: AmtR - Corynebacteriaceae
Regulator type: Transcription factor
Regulation mode: repressor
Size: 29 genes in 12 operons
Method: comparative genomics reconstruction; positions are relative to the first gene's start codon

Regulated operons:
Operon gltB-gltD
  Sites: TTTTCCTATAGGTTGATCGAAAAT at -107 (score 5.4); ATTATCGAATGATTAATAGAAACC at -40 (score 5.1)
  gltB (CE0158): Glutamate synthase [NADPH] large chain (EC 1.4.1.13)
  gltD (CE0159): Glutamate synthase [NADPH] small chain (EC 1.4.1.13)
Operon hkm
  Sites: GGTTTCTATTAATCATTCGATAAT at -113 (score 5.1); ATTTTCGATCAACCTATAGGAAAA at -46 (score 5.7)
  hkm (CE0157): Predicted sensor histidine kinase of two-component system
Operon gluA-gluB-gluC-gluD
  Site: TTTACCTATTGAGCTATTGATAAA at -110 (score 4.9)
  gluA (CE1844): Glutamate ABC transporter, ATP-binding protein
  gluB (CE1845): Glutamate ABC transporter, substrate-binding protein
  gluC (CE1846): Glutamate ABC transporter, permease protein 1
  gluD (CE1847): Glutamate ABC transporter, permease protein 2
Operon amtA-ocd-soxA
  Sites: TTAAACTATTGACCGATAGAAACA at -99 (score 5.3); GTTATCTGTTATGCAATAGAAAAT at -65 (score 5.1)
  amtA (CE1701): Ammonium transporter
  ocd (CE1700): Ornithine cyclodeaminase (EC 4.3.1.12)
  soxA (CE1699): Sarcosine oxidase
Operon uctT-ucaB
  Site: ATTACCTATCGATCGATAGATAAA at -117 (score 5.9)
  uctT (CE0711): Urea carboxylase-related transporter, Amino acid permease family
  ucaB (CE0710): Allophanate hydrolase (EC 3.5.1.54)
Operon crnT
  Sites: TAATTCTATAGATCAATAGAATTA at -72 (score 5.3); AGTTTCTATCACTCAATAGAAAAG at -27 (score 5.7)
  crnT (CE2850): Creatinine transporter
Operon ureA-ureB-ureC-ureE-ureF-ureG-ureD
  Site: TCTAACTATTGACTTATAGTTATT at -25 (score 4.7)
  ureA (CE0993): Urease, gamma subunit (EC 3.5.1.5)
  ureB (CE0994): Urease beta subunit (EC 3.5.1.5)
  ureC (CE0995): Urease alpha subunit (EC 3.5.1.5)
  ureE (CE0996): Urease accessory protein UreE
  ureF (CE0997): Urease accessory protein UreF
  ureG (CE0998): Urease accessory protein UreG
  ureD (CE0999): Urease accessory protein UreD
Operon amt1-amt2-ucaA
  Site: ATTATCGGTCGATCTATAGATAAA at -102 (score 5.6)
  amt1 (CE0715): Urea carboxylase-related aminomethyltransferase (EC 2.1.2.10)
  amt2 (CE0714): Urea carboxylase-related aminomethyltransferase (EC 2.1.2.10)
  ucaA (CE0713): Urea carboxylase (EC 6.3.4.6)
Operon glnA
  Site: AGTTTTGATAGATCGACAGATAAT at -147 (score 5.5)
  glnA (CE2104): Glutamine synthetase type I (EC 6.3.1.2)
Operon gdh
  Site: TAAAACTATTAACCGTTAGGTATA at -47 (score 4.6)
  gdh (CE1982): NADP-specific glutamate dehydrogenase (EC 1.4.1.4)
Operon amtB
  Site: GAATTCTATCGACCTATCGAAAGT at -168 (score 5.3)
  amtB (CE1968): Ammonium transporter
Operon urtA-urtB-urtC
  Sites: ATTACCTATAGCTTTATAGAAACA at -65 (score 5.6); TAAACCTGTCGATCTATAGAAATC at -39 (score 5.1)
  urtA (CE1000): Urea ABC transporter, substrate-binding protein
  urtB (CE1001): Urea ABC transporter, permease protein 1
  urtC (CE1003): Urea ABC transporter, permease protein 2
